mmu-miR-3072-3p
Mus musculus, miRTarBase

Content: experimentally tested microRNA to target interactions; genes are those of the organism named

Weak evidence from HITS-CLIP, PMID 21258322 (17):
- 0610030E20Rik (RIKEN cDNA 0610030E20 gene)
- Agl (amylo-1,6-glucosidase, 4-alpha-glucanotransferase)
- Arhgap23 (Rho GTPase activating protein 23)
- Bcam (basal cell adhesion molecule)
- Bmp6 (bone morphogenetic protein 6)
- Cd33 (CD33 molecule)
- Chic1 (cysteine-rich hydrophobic domain 1)
- Gm10778 (predicted gene 10778)
- Lats1 (large tumor suppressor)
- Nf2 (neurofibromin 2)
- Nol3 (nucleolar protein 3 (apoptosis repressor with CARD domain))
- Pbld1 (phenazine biosynthesis-like protein domain containing 1)
- Ppm1k (protein phosphatase 1K (PP2C domain containing))
- Rala (Ras like proto-oncogene A)
- Ssr1 (signal sequence receptor, alpha)
- Tbc1d24 (TBC1 domain family, member 24)
- Wnt2b (wingless-type MMTV integration siteWNT)

Weak evidence from HITS-CLIP, PMID 23597149 (2):
Rnf152, Cry2

Weak evidence from HITS-CLIP, PMID 25083871 (1):
Myl6b
